Galactitol
Salmo salar, Comparative Toxicogenomics Database, MeSH D004376

Effects on cell and tissue processes:
- [Dichlorodiphenyl Dichloroethylene affects cellular carbohydrate metabolic process] which results in increased abundance of Galactitol, in Hepatocytes, Cells, Cultured (PMID 29148584)
